Neuroblastoma
KEGG disease H00043
Category: Cancer

Neuroblastoma is a tumor derived from primitive cells of the sympathetic nervous system and is the most common solid tumor in childhood. Approximately one-half of children have localized tumors that can be cured with surgery alone. These favorable tumors are characterized by near-triploid karyotypes with whole chromosome gains. These tumors rarely have structural rearrangements, and they usually express the TrkA neurotrophin receptor. Patients with these tumors are more likely to be less than 1 year of age. The remaining children have widespread metastatic disease or quite large, aggressive, localized tumors. These unfavorable tumors are characterized by structural changes, including deletions of 1p or 11q, unbalanced gain of 17q and/or amplification of the MYCN protooncogene. They might also express the TrkB neurotrophin receptor and its ligand, brain-derived neurotrophic factor (BDNF). These patients are usually older than 1 year of age, and have a poor long-term survival rate of approximately 30%.

Genes:
MYCN (normal/amplified) (MYCN proto-oncogene, bHLH transcription factor)
NTRK1 (high/low expression) (neurotrophic receptor tyrosine kinase 1)
NTRK2 (low/high expression) (neurotrophic receptor tyrosine kinase 2)
NTRK3 (high/low expression) (neurotrophic receptor tyrosine kinase 3)
(NBLST1) KIF1B (kinesin family member 1B)
(NBLST2) PHOX2B (paired like homeobox 2B)
(NBLST3) ALK (ALK receptor tyrosine kinase)

Pathways:
Neurotrophin signaling pathway (hsa04722)

Drugs:
Eflornithine hydrochloride
Cyclophosphamide
Vincristine sulfate
Doxorubicin hydrochloride
Naxitamab

Classification:
Human diseases in ICD-11 classification > 02 Neoplasms > Neoplasms of central nervous system or related structures > 2A02  Primary neoplasm of spinal cord, cranial nerves, paraspinal nerves or remaining parts of central nervous system
Human diseases in ICD-11 classification > 02 Neoplasms > Malignant neoplasms, except primary neoplasms of lymphoid, haematopoietic, central nervous system or related tissues > Malignant neoplasms, stated or presumed to be primary, of specified sites, except of lymphoid, haematopoietic, central nervous system or related tissues > Malignant neoplasms of middle ear, respiratory or intrathoracic organs > 2C20  Malignant neoplasms of nasal cavity
Tumor markers [br08442.html]
Cancer-associated carbohydrates [br08441.html]

Cross-references:
ICD-11: 2A02.1 2C20.3
MeSH: D009447
OMIM: 256700 613013 613014

References:
Brodeur GM. Neuroblastoma: biological insights into a clinical enigma. Nat Rev Cancer 3:203-16 (2003) PMID:12612655 [MYCN, NTRK1/2/3]
van Noesel MM and Versteeg R. Pediatric neuroblastomas: genetic and epigenetic 'danse macabre'. Gene 325:1-15 (2004) doi:10.1016/j.gene.2003.09.042
Schlisio S et al. The kinesin KIF1Bbeta acts downstream from EglN3 to induce apoptosis and is a potential 1p36 tumor suppressor. Genes Dev 22:884-93 (2008) PMID:18334619 [KIF1B]
Trochet D et al. Germline mutations of the paired-like homeobox 2B (PHOX2B) gene in neuroblastoma. Am J Hum Genet 74:761-4 (2004) PMID:15024693 [PHOX2B]
Mosse YP et al. Identification of ALK as a major familial neuroblastoma predisposition gene. Nature 455:930-5 (2008) PMID:18724359 [ALK]
